Possible Homo sapiens genes, matched automatically to the figure's text: NLRP3, APP, TNF, IL1B

Caption: The inflammatory signaling pathway involved in AD is depicted in the figure. It involves the activation of microglia and astrocytes, leading to the release of inflammatory cytokines. This activation also triggers the release of amyloid beta, a protein that is crucial for the formation of neurofibrillary tangles. These tangles and proinflammatory cytokines contribute to neuronal dysfunction, a key characteristic of AD (Gómez-Benito et al., 2020; Pajares et al., 2020)
Paper: The role of neuroinflammation in neurodegenerative diseases: current understanding and future therapeutic targets. Alhamdu Adamu, et al. Front Aging Neurosci. 2024;16(NA). PMC11045904, F2
Pathway figure: Inflammatory signaling pathway involved in AD is depicted in the figure
